Organism: Homo sapiens
Source: DisGeNet, disease

Members (2):
ALDH5A1, CPT2

Category: Brain Diseases, Metabolic